Automatic matches of the figure's words to Homo sapiens gene names (unchecked): CD36, TLR4, TLR6, MYD88, NLRP3, ABCA1, ABCG1

Caption: Nanoparticle mechanisms for regulating macrophage lipid metabolism. In atherosclerotic plaques, lipoproteins are taken up by macrophages via scavenger receptors and low‐density lipoprotein (LDL) receptor‐1 and broken down into fatty acids and free cholesterol (FC) in late endosomes. FC is re‐esterified in the endoplasmic reticulum (ER) and stored in lipid droplets, which can later be mobilized via neutral cholesterol ester hydrolase or lipophagy and exported via ATP‐binding cassette transporters. FC accumulation has two effects: it inhibits endogenous cholesterol synthesis and LDL receptor production while inducing oxysterol formation, which causes Liver X receptor (LXR) to activate ABCA1 for cholesterol efflux. Taken together, these processes help maintain homeostasis. However, excessive FC in late endosomes can form crystals, destabilizing lysosomal membranes and activating the NLRP3 inflammasome via cathepsin B release. FC deposition in the ER also disrupts its function, inducing ER stress, ROS release, and macrophage apoptosis. NDDSs regulate lipid metabolism in macrophages via two mechanisms. First, they competitively bind to macrophage surface scavenger receptors, such as scavenger receptor (SR)‐A1 and CD36, inhibiting oxidized low‐density lipoprotein (oxLDL) uptake and reducing intracellular cholesterol accumulation. Second, NDDSs enhance cholesterol efflux through several coordinated pathways: 1) activation of the LXR signaling pathway, which upregulates ATP‐binding cassette transporters ABCA1 and ABCG1, promoting RCT; 2) targeting of the mTOR signaling pathway, which induces lipophagy, facilitating the mobilization and degradation of intracellular lipid droplets; and 3) increasing solubility of cholesterol, which enables its direct removal from cells. Collectively, these mechanisms reduce foam cell formation and attenuate local inflammation, ultimately enhancing plaque stability and potentially facilitating regression
Paper: Nanoparticle Drug Delivery Systems for Atherosclerosis: Precision Targeting, Inflammatory Modulation, and Plaque Stabilization. Yunqi Zhang, et al. Adv Sci (Weinh). 2025 Sep;12(36). PMC12463135, F3
Pathway figure: Nanoparticle mechanisms for regulating macrophage lipid metabolism
